OptFlux repository model iAK692: K+ exchange
Organism: an organism that the file does not name
2 reactions.

1. Potassium transport via diffusion (extracellular to periplasm) (Ktex)
   K+ [cytosol] ⇌ K [extra_organism]

Boundary reactions, extra_organism, both ways: K.